Kinetic measurements of one enzymatic reaction
Arabidopsis thaliana: glycine hydroxymethyltransferase (EC 2.1.2.1), SHM3 (Q94JQ3). Source: One-carbon metabolism in plants: characterization of a plastid serine hydroxymethyltransferase (PMID 20518745).
  - forward direction; rate law Uncompetitive substrate inhibition; recombinant; pH 8.5, 30 °C; kcat 3.8 ± 0.2 s^-1, concentration(L-Serine) 0.0025 M, Km(Tetrahydropteroyl hepta-L-glutamate) 6.7e-07 ± 1.1e-07 M, Ki(Tetrahydropteroyl hepta-L-glutamate) 1.39e-05 ± 3.4e-06 M, concentration(Tetrahydropteroyl hepta-L-glutamate) 3e-07 to 0.00096 M, kcat/Km(Tetrahydropteroyl hepta-L-glutamate) 5.67e+06 ± 9.8e+05 M^-1 s^-1

Reaction: L-Serine + Tetrahydropteroyl hepta-L-glutamate <-> H2O + Glycine + 5,10-Methylenetetrahydropteroyl hepta-L-glutamate (SABIO-RK)